MRP13 (SGD:S000003316)
GO-CAM causal activity model. Organism: Saccharomyces cerevisiae S288C.

Annotated activities:
- MRP13 acts in mitochondrial translation [curator inference: PMID 9151978]
- MRP13 has structural constituent of ribosome [direct assay: PMID 12392552]
Other statements:
- MRP13 (located in mitochondrion) [high throughput direct assay: PMID 24769239]
- MRP13 (part of mitochondrial small ribosomal subunit) [direct assay: PMID 12392552]